Tyrosine aminotransferase (gene TAT, UniProt P17735, HMDBP00277, locus 16q22.1); also called L-tyrosine:2-oxoglutarate aminotransferase, TAT

Organism: Homo sapiens
Type: enzyme
EC: 2.6.1.5
General function: Involved in 1-aminocyclopropane-1-carboxylate synthase activity
Specific function: Transaminase involved in tyrosine breakdown. Converts tyrosine to p-hydroxyphenylpyruvate. Can catalyze the reverse reaction, using glutamic acid, with 2-oxoglutarate as cosubstrate (in vitro). Has much lower affinity and transaminase activity towards phenylalanine.
Domains: Aminotran_1_2 (PF00155), TAT_ubiq (PF07706)

Reactions
reaction R00734 (experimental data)
reaction R00694 (experimental data)
reaction R07396 (experimental data)

Pathways
Alkaptonuria (SMP00169); Cysteine and methionine metabolism (map00270); Disulfiram Action Pathway (SMP00429); Dopamine beta-hydroxylase deficiency (SMP00498); Hawkinsinuria (SMP00190); L-phenylalanine degradation; Monoamine oxidase-a deficiency (MAO-A) (SMP00533); Phenylalanine and Tyrosine Metabolism (SMP00008); Phenylalanine metabolism (map00360); Phenylalanine, tyrosine and tryptophan biosynthesis (map00400); Phenylketonuria (SMP00206); Tyrosine metabolism (map00350); Tyrosine metabolism (map00350); Tyrosinemia Type 2 (or Richner-Hanhart syndrome) (SMP00369); Tyrosinemia Type 3 (TYRO3) (SMP00370); Tyrosinemia Type I (SMP00218); Tyrosinemia, transient, of the newborn (SMP00494); Ubiquinone and other terpenoid-quinone biosynthesis (map00130)

Associated metabolites
L-Phenylalanine (PMID 9356140, 2890101, 16666560, 11299302); Phenylpyruvic acid; L-Methionine; 2-Oxo-4-methylthiobutanoic acid; Pyridoxal 5'-phosphate; L-Tyrosine (PMID 17389761); L-Glutamic acid (PMID 16840830); Oxoglutaric acid; 4-Hydroxyphenylpyruvic acid; Famotidine

Gene Ontology
Biological process: cellular nitrogen compound metabolic process; response to oxidative stress; 2-oxoglutarate metabolic process; biosynthetic process; glutamate metabolic process; response to glucocorticoid stimulus; response to mercury ion; L-phenylalanine catabolic process; tyrosine catabolic process
Cellular component: cytosol; mitochondrion
Function: binding; catalytic activity; transferase activity; lyase activity; transferase activity, transferring nitrogenous groups; cofactor binding; pyridoxal phosphate binding; transaminase activity; l-tyrosine aminotransferase activity; l-tyrosine:2-oxoglutarate aminotransferase activity; carbon-sulfur lyase activity; 1-aminocyclopropane-1-carboxylate synthase activity
Molecular function: pyridoxal phosphate binding; L-phenylalanine:2-oxoglutarate aminotransferase activity; amino acid binding; L-tyrosine:2-oxoglutarate aminotransferase activity
Process: metabolic process; cellular metabolic process; biosynthetic process; cellular amino acid and derivative metabolic process; cellular amino acid metabolic process; aromatic amino acid family metabolic process; cellular amino acid catabolic process; aromatic amino acid family catabolic process

References
PMID 14702039, PMID 1973834, PMID 7908801, PMID 7999802, PMID 16640556, PMID 1357662